EC 2.7.7.50: mRNA guanylyltransferase (BRENDA) (part 3 of 4)
Reaction: GTP + (5')ppPur-mRNA = diphosphate + G(5')pppPur-mRNA

Function:
- malfunction (enzyme knockdown impairs wing development and represses Hedgehog pathway signalling activity. Enzyme knockdown downregulates transcription factor Cubitus interruptus but upregulates smoothend protein levels); Drosophila melanogaster [Chen 2017]
- metabolism (the enzyme is essential for viral mRNA cap formation); Lyssavirus rabies [Ogino 2016]
- metabolism (the enzyme regulates Hedgehog pathway signaling activity depending on its capping-enzyme activity in the cytoplasm and through antagonizing protein kinase A); Drosophila melanogaster [Chen 2017]
- physiological function (RNA triphosphatase Cet1 and the RNA guanylyltransferase Ceg1 interact to form a mRNA capping enzyme complex. The guanylyltransferase activity of Ceg1 is stimulated by binding with Cet1. RNA trisphosphatase Cet1 is responsible for transport of Ceg1 into the nucleus, while triphosphatase activity of Cet1 is not required. The Cet1 223-549 region is sufficient for nuclear localization of Cet1); Saccharomyces cerevisiae [Takizawa 2013]
- physiological function (a disruptive mutation in the polypeptide Spt5 C-terminal domain-binding site of GTase is synthetically lethal with mutations in the polymerase Pol2 C-terminal domain-binding site. C-terminal domain phosphorylation has opposite effects on the interaction of GTase with Pol2 (Ser5-PO4 is required for binding) versus Spt5 (Thr1-PO4 inhibits binding)); Schizosaccharomyces pombe [Doamekpor 2014]
- physiological function (in Dts36, a temperature sensitive virus mutant affecting the large subunit of the capping enzyme, of the three enzymatic activities required for mRNA capping, the guanylyltransferase and methyltransferase activities are compromised while the triphosphatase activity and the D12 subunit interaction are unaffected. The mutant enzyme is also defective in stimulating early gene transcription termination and intermediate gene transcription initiation in vitro); Vaccinia virus [Tate 2016]

Localisation:
- single recombinant LEF-4 subunit is cytosolic, but the whole RNA polymerase complex is targeted to the nucleus in baculovirus infected cells; Autographa californica nucleopolyhedrovirus [Guarino 1998]
- cytoplasm; Drosophila melanogaster [Chen 2017]
- nucleus; Saccharomyces cerevisiae, Homo sapiens, Rattus norvegicus [Itho 1987, Groner 1978, Shuman 1982, Itoh 1983, Venkatesan 1980]
- nucleus (the interaction of Ceg1 with RNA trisphophatase Cet1 essential for the nuclear localization of the Cet1-Ceg1 complex); Saccharomyces cerevisiae [Takizawa 2013]
- viral nucleocapsid; Vaccinia virus [Martin 1975b, Ensinger 1975, Martin 1976, Monroy 1978a]

Source tissue:
- germ; Triticum aestivum [Keith 1982]
- HeLa cell; Homo sapiens [Groner 1978, Shuman 1982, Venkatesan 1980, Vankatesan 1990]
- liver; Rattus norvegicus [Shuman 1982]
- thymus; Bos taurus [Nishikawa 1982]

Variants:
- CEG1 gene products with substitutions at Lys70 are unable to perform the reaction and support the viability in vivo; Saccharomyces cerevisiae [Fresco 1994]
- RNA 5'-triphosphatase, CET1 or CES5, expressed from high copy number plasmid in Saccharomyces cerevisiae, can compensate the growth defect caused by mutation ceg1-25 of the RNA guanylyltransferase; Saccharomyces cerevisiae [Ho 1998b]
- construction of N-terminally truncated mutant consisting of residues 438-597, N-terminal truncation eliminates the RNA 5'-triphosphatase activity; Mus musculus [Yue 1997]
- expression of recombinant Candida albicans RNA 5'-triphosphatase GST-fusion protein in yeast RNA 5'-triphosphatase-deficient mutant cells binds to the guanylyltransferase of Saccharomyces cerevisiae and complements the growth defect of the mutant, while the human enzyme does not; Saccharomyces cerevisiae [Yamada-Okabe 1998]
- mutant consisting of the D1R domain, residues 1-545; Vaccinia virus [Myette 1996]
- residues 229567 comprise the minimum enzymatically active human guanylyltransferase domain; Homo sapiens [Chu 2011]
- residues Y126, F144, F161, Y192, Y203, Y213, and W222, are critical for GTP methylation and S-adenosylmethionine binding during the GTP methylation reaction; bamboo mosaic virus [Hu 2011]
- D468A (site-directed mutagenesis, inactive mutant); Acanthamoeba polyphaga Mimivirus [Benarroch 2008]
- D532A (inactive); Homo sapiens [Chu 2011]
- E174Q (inactive); Escherichia coli [Hoefer 2016]
- E178Q (inactive); Escherichia coli [Hoefer 2016]
- E192A (113% of wild-type guanylyltransferase activity, 4% of wild-type RNA triphosphatase activity); Vaccinia virus [Kyrieleis 2014]
- E219Q (inactive); Escherichia coli [Hoefer 2016]
- E234A (mutation does not inhibit the formation of the phosphoamide intermediate); Homo sapiens [Chu 2011]
- F160A (inactive); Escherichia coli [Hoefer 2016]
- G164T (56ld increase in Kd value for Pol2 CTDSer5-PO4); Schizosaccharomyces pombe [Doamekpor 2014]
- G164T/H201N (349foldd increase in Kd value for Pol2 CTDSer5-PO4); Schizosaccharomyces pombe [Doamekpor 2014]
- H201N (46ld increase in Kd value for Pol2 CTDSer5-PO4); Schizosaccharomyces pombe [Doamekpor 2014]
- H201N/R364A/Y368F (98fold increase in Kd value for Pol2 CTDSer5-PO4); Schizosaccharomyces pombe [Doamekpor 2014]
- H68A (mutation enhances GTP methylation reaction but disables the following transguanylation reaction); bamboo mosaic virus [Hu 2011]
- H68C (mutation results in a change in the nature nature of the bond linking the enzyme and m7GMP, suggesting that residue H68 covalently binds to m7GMP in the intermediate); bamboo mosaic virus [Lin 2012]
- K171A (site-directed mutagenesis, 0.22% of wild-type autoguanylylation activity); Mammalian orthoreovirus 3 [Luongo 2000]
- K175A (no loss of interaction with polymerase II C-terminal domain); Saccharomyces cerevisiae [Bharati 2016]
- K177A (site-directed mutagenesis, no activity); Kluyveromyces lactis [Tiggemann 2001]
- K190A (site-directed mutagenesis, autoguanylylation inactive); Mammalian orthoreovirus 3 [Luongo 2000]
- K197A (site-directed mutagenesis, 7.5% of wild-type autoguanylylation activity); Mammalian orthoreovirus 3 [Luongo 2000]
- K198A (no loss of interaction with polymerase II C-terminal domain); Saccharomyces cerevisiae [Bharati 2016]
- K226A (site-directed mutagenesis, unaltered properties); Mammalian orthoreovirus 3 [Luongo 2000]
- K292A (site-directed mutagenesis, inactive mutant); Acanthamoeba polyphaga Mimivirus [Benarroch 2008]
- K294A (inactive, no functional complementation of the deficient Saccharomyces cerevisiae mutant); Mus musculus [Ho 1998a]
- K294A (site-directed mutagenesis, no remaining guanylylation activity, no complementation of a deficient Saccharomyces mutant, RNA 5'-triphosphatase activity is retained); Mus musculus [Yue 1997]
- K44A (site-directed mutagenesis, approximately wild-type autoguanylylation activity levels); Mammalian orthoreovirus 3 [Luongo 2000]
- K458A (inactive); Homo sapiens [Chu 2011]
- K460A (inactive); Homo sapiens [Chu 2011]
- K478A (1% of wild-type guanylyltransferase activity, 42% of wild-type RNA triphosphatase activity); Vaccinia virus [Kyrieleis 2014]
- K496A (site-directed mutagenesis, inactive mutant); Acanthamoeba polyphaga Mimivirus [Benarroch 2008]
- K498A (site-directed mutagenesis, inactive mutant); Acanthamoeba polyphaga Mimivirus [Benarroch 2008]
- K533A (inactive); Homo sapiens [Chu 2011]
- K89A (site-directed mutagenesis, approximately wild-type autoguanylylation activity levels); Mammalian orthoreovirus 3 [Luongo 2000]
- K94A (site-directed mutagenesis, approximately wild-type autoguanylylation activity levels); Mammalian orthoreovirus 3 [Luongo 2000]
- L47A/L50A/T51A (1% of wild-type guanylyltransferase activity, 43% of wild-type RNA triphosphatase activity); Vaccinia virus [Kyrieleis 2014]
- N181A (48% of wild-type guanylyltransferase activity, 69% of wild-type RNA triphosphatase activity); Vaccinia virus [Kyrieleis 2014]
- P236A (the mutant shows 10% of wild type activity); Escherichia coli [Hoefer 2016]
- R157E (85fold increase in Kd value for Pol2 CTDSer5-PO4); Schizosaccharomyces pombe [Doamekpor 2014]
- R157E/H201N (526fold increase in Kd value for Pol2 CTDSer5-PO4); Schizosaccharomyces pombe [Doamekpor 2014]
- R159A (loss of interaction with polymerase II C-terminal domain. Residue Arg159 of Ceg1 interacts strongly with polymerase II C-terminal domain); Saccharomyces cerevisiae [Bharati 2016]
- R185A (loss of interaction with polymerase II C-terminal domain. Residue Arg185 of Ceg1 interacts strongly with polymerase II C-terminal domain); Saccharomyces cerevisiae [Bharati 2016]
- R186A (51% of wild-type guanylyltransferase activity, 92% of wild-type RNA triphosphatase activity); Vaccinia virus [Kyrieleis 2014]
- R528A (poor activity); Homo sapiens [Chu 2011]
- R530A (inactive); Homo sapiens [Chu 2011]
- R69A (the mutant shows high activity as compared to the wild type enzyme); Escherichia coli [Hoefer 2016]
- T10A (19% of wild-type guanylyltransferase activity, 104% of wild-type RNA triphosphatase activity); Vaccinia virus [Kyrieleis 2014]
- Y124A (inactive); Escherichia coli [Hoefer 2016]

Subunits:
- 1 * 54000, LEF-4 subunit, SDS-PAGE, monomeric in solution as recombinant protein, in vivo part of RNA polymerase; Autographa californica nucleopolyhedrovirus [Guarino 1998]
- 42000 kDa fragment harbors the autoguanylylation activity; Mammalian orthoreovirus 3 [Luongo 2000]
- 95 kDa subunit can be transformed into an active 60 kDa form by trypsin proteolysis; Vaccinia virus [Shuman 1990b]
- SDS-PAGE: 95000 MW and 31400 MW polypeptides are polypeptide components of the 127000 MW enzyme system; Vaccinia virus [Martin 1975a]
- domain structure of capping enzymes, structure-function relationship, detailed overview; Acanthamoeba polyphaga Mimivirus [Benarroch 2008]
- native enzyme forms a pentamer, recombinant enzyme from vaccinia virus forms a monomer; Mammalian orthoreovirus 3 [Mao 1991]
- subunit structure of capping enzyme; Saccharomyces cerevisiae [Yamada-Okabe 1998]
- x * 140000-142200, protein lambdaC, SDS-PAGE and amino acid sequence determination; Avian orthoreovirus [Hsiao 2002]
- x * 45000-52000, SDS-PAGE; Saccharomyces cerevisiae [Wang 1984, Itoh 1983]
- x * 59000, guanylyltransferase lacking 7-methyltransferase activity, SDS-PAGE; Vaccinia virus [Monroy 1978a]
- x * 61000, SDS-PAGE, x * 61088, mass spectrometry, recombinant protein with His-tag; Chikungunya virus [Bullard-Feibelman 2016]
- x * 65000, SDS-PAGE; Bos taurus [Nishikawa 1982]
- x * 67000, covalent enzyme-GMP complex, SDS-PAGE; Kluyveromyces lactis [Tiggemann 2001]
- x * 69000, SDS-PAGE; Homo sapiens [Picard-Jean 2013]
- x * 80000, beta, RNA 5'-triphosphatase + x * 52000, alpha, mRNA guanylyltransferase activity, SDS-PAGE; Saccharomyces cerevisiae [Itho 1987]
- x * 95000 + x * 31000, SDS-PAGE; Vaccinia virus [Shuman 1990a]
- x * 95000, subunit containing the active site + x * 26400, transguanylyltransferase subunit, SDS-PAGE; Vaccinia virus [Shuman 1982]
- x * about 40000, guanalyltransferase domain of the mRNA capping enzyme, SDS-PAGE; Homo sapiens [Mullen 2017]
- homodimer; Escherichia coli [Hoefer 2016]
- monomer (1 * 42000, SDS-PAGE); Trypanosoma brucei [Takagi 2007]
- monomer (1 * 46000, catalytically active residues 211-597, i.e. guanylyltransferase domain, + 1 * 28000, residues 1-210, i.e. RNA triphosphatase domain, SDS-PAGE); Mus musculus [Ho 1998a]
- monomer (the enzyme exists as a monomer in solution); Giardia intestinalis, Cyanidioschyzon merolae [Hausmann 2005]
- oligomer (x * 45000, alpha + x * 39000, beta, SDS-PAGE, probably alpha2beta2); Saccharomyces cerevisiae [Itoh 1984a]

Molecular weight:
- the capping enzyme has 2 subunits: MW 95000 and 31000, the 95000 MW subunit of the vaccinia virus capping enzyme has guanylyltransferase activity, glycerol gradient centrifugation, the isolated 95000 MW guanylyltransferase can be converted to an active 60000 MW form in vitro by limited proteolysis with trypsin, the guanylyltransferase domain is localized to the amino two-thirds of the 95000 MW polypeptide; Vaccinia virus [Shuman 1990b]
- 114200 Da (LEF-4 subunit forming dimers in solution by weak ionic interactions, gel filtration); Autographa californica nucleopolyhedrovirus [Guarino 1998]
- 120000 Da (copurifies with S-adenosylmethionine mRNA (guanine-7)-methyltransferase, sucrose density gradient centrifugation and gel filtration); Vaccinia virus [Monroy 1978a]
- 127000 Da (gel filtration, sucrose density gradient sedimentation); Vaccinia virus [Martin 1975a]
- 130000 Da (gel filtration); Saccharomyces cerevisiae [Itoh 1984a]
- 140000 Da (glycerol density gradient sedimentation); Saccharomyces cerevisiae [Itoh 1984a]
- 180000 Da (glycerol density gradient sedimentation); Saccharomyces cerevisiae [Itho 1987]
- 26400 Da (x * 95000, subunit containing the active site + x * 26400, transguanylyltransferase subunit, SDS-PAGE); Vaccinia virus [Shuman 1982]
- 28000 Da (catalytically active residues 211-597, i.e. RNA guanylyltransferase domain, glycerol gradient sedimentation); Mus musculus [Ho 1998a]
- 31000 Da (x * 95000 + x * 31000, SDS-PAGE); Vaccinia virus [Shuman 1990a]
- 39000 Da (x * 45000, alpha + x * 39000, beta, SDS-PAGE, probably alpha2beta2); Saccharomyces cerevisiae [Itoh 1984a]
- 42000 Da (42000 kDa fragment harbors the autoguanylylation activity); Mammalian orthoreovirus 3 [Luongo 2000]
- 42000 Da (SDS-PAGE); Trypanosoma brucei [Takagi 2007]
- 45000 Da (x * 45000, alpha + x * 39000, beta, SDS-PAGE, probably alpha2beta2); Saccharomyces cerevisiae [Itoh 1984a]
- 46000 Da (residues 1-210, i.e. RNA triphosphatase domain, glycerol gradient sedimentation); Mus musculus [Ho 1998a]
- 48500 Da (sucrose density gradient sedimentation); Homo sapiens [Shuman 1982, Venkatesan 1980]
- 52000 Da (x * 80000, beta, RNA 5-triphosphatase + x * 52000, alpha, mRNA guanylyltransferase activity, SDS-PAGE); Saccharomyces cerevisiae [Itho 1987]
- 54000 Da (LEF-4 subunit at 0.4 M KCl, gel filtration); Autographa californica nucleopolyhedrovirus [Guarino 1998]
- 59000 Da (x * 59000, guanylyltransferase lacking 7-methyltransferase activity, SDS-PAGE); Vaccinia virus [Monroy 1978a]
- 61000 Da; Chikungunya virus [Bullard-Feibelman 2016]
- 65000 Da (gel filtration); Rattus norvegicus [Shuman 1982]
- 65000 Da (x * 65000, SDS-PAGE); Bos taurus [Nishikawa 1982]
- 67000 Da (x * 67000, covalent enzyme-GMP complex, SDS-PAGE); Kluyveromyces lactis [Tiggemann 2001]
- 68000 Da (mRNA capping enzyme, glycerol density gradient sedimentation); Mus musculus [Ho 1998a]
- 69000 Da (x * 69000, SDS-PAGE); Homo sapiens [Picard-Jean 2013]
- 80000 Da (x * 80000, beta, RNA 5-triphosphatase + x * 52000, alpha, mRNA guanylyltransferase activity, SDS-PAGE); Saccharomyces cerevisiae [Itho 1987]
- 95000 Da (x * 95000 + x * 31000, SDS-PAGE); Vaccinia virus [Shuman 1990a]
- 95000 Da (x * 95000, subunit containing the active site + x * 26400, transguanylyltransferase subunit, SDS-PAGE); Vaccinia virus [Shuman 1982]

pH optimum:
- 6.5-7.5 (in 50 mM Tris-HCl); Trypanosoma brucei [Takagi 2007]
- 7; Saccharomyces cerevisiae [Itoh 1984b]
- 7 (assay at); Saccharomyces cerevisiae [Itoh 1984a]
- 7-8; Acanthamoeba polyphaga Mimivirus [Benarroch 2008]
- 7.5; Homo sapiens [Shuman 1982, Venkatesan 1980]
- 7.5 (assay at); Homo sapiens, bluetongue virus serotype 10 [Vankatesan 1990, Martinez-Costas 1998]
- 7.8; Vaccinia virus [Martin 1975b]
- 7.8 (Tris-HCl buffer); Vaccinia virus [Shuman 1982]
- 7.8 (assay at); Vaccinia virus, Homo sapiens, Rattus norvegicus [Monroy 1978a, Shuman 1982, Monroy 1978b]
- 7.9 (assay at); Saccharomyces cerevisiae, Triticum aestivum [Itoh 1983, Keith 1982]
- 8; Escherichia coli [Hoefer 2016]
- 8 (assay at); Vaccinia virus, Kluyveromyces lactis, Paramecium bursaria Chlorella virus 1 [Shuman 1990a, Myette 1996, Tiggemann 2001, Souliere 2008]

pH range:
- 5.5-9.5 (15% of maximal activity at pH 5.5, 45% at pH 9.5); Acanthamoeba polyphaga Mimivirus [Benarroch 2008]
- 6.4-7.9 (pH 6.4: about 30% of activity maximum, pH 7.9: about 25% of activity maximum); Saccharomyces cerevisiae [Itoh 1984b]
- 6.5-8.5 (pH 6.5: about 45% of activity maximum, pH 8.5: about 15% of activity maximum); Homo sapiens [Venkatesan 1980]

Temperature optimum:
- 25 °C (assay at); bluetongue virus serotype 10 [Martinez-Costas 1998]
- 30 °C (assay at); Saccharomyces cerevisiae, Autographa californica nucleopolyhedrovirus, Kluyveromyces lactis, Paramecium bursaria Chlorella virus 1 [Itoh 1984a, Wang 1984, Itoh 1983, Guarino 1998, Tiggemann 2001, Souliere 2008]
- 37 °C (assay at); Vaccinia virus, Homo sapiens, Rattus norvegicus, Triticum aestivum, Mus musculus, Acanthamoeba polyphaga Mimivirus [Martin 1975a, Monroy 1978a, Shuman 1982, Shuman 1990a, Keith 1982, Venkatesan 1980, Vankatesan 1990, Monroy 1978b, Myette 1996, Yue 1997, Benarroch 2008]

pH stability:
- enzyme-GMP complex is resistant to alkali, but is cleaved at acidic conditions with HCl or NH2OH; bluetongue virus serotype 10 [Martinez-Costas 1998]
- 5.5-7 (the amount of G(5')ppp(5')RNA formed at pH 5.5 is 50% of the amount formed at pH 7); Trypanosoma brucei [Takagi 2007]

Thermal stability:
- 50 °C (5 min, complete inactivation); Vaccinia virus [Shuman 1982]

Stability:
- can be frozen and thawed several times without apparent loss of activity; Bos taurus [Nishikawa 1982]
- stable after a few cycles of freezing and thawing; Homo sapiens [Venkatesan 1980]

Storage:
- -20°C, 10 mM Tris-HCl buffer, pH 8, 10 mM 2-mercaptoethanol, 50% glycerol, 0.1 mg/ml gelatin, enzyme concentration: 0.1 mg/ml, stable; Mammalian orthoreovirus 3 [Mao 1991]
- -20°C, stable for more than 6 months, considerably longer at -70°C; Triticum aestivum [Keith 1982]
- -70°C, stable for at least 9 months; Homo sapiens [Venkatesan 1980]
- -80°C, reaction intermediate enzyme-GMP, purified, stable for at least several weeks; Saccharomyces cerevisiae [Itoh 1984b]
- -80°C, stable for at least 6 months; Saccharomyces cerevisiae [Itho 1987]
- 0°C, 48 h, 90% loss of activity, 59000 MW protein which lacks 7-methyltransferase activity; Vaccinia virus [Monroy 1978b]
- 4°C or -20°C, purified enzyme, stable for several months; Vaccinia virus [Martin 1975a]
- 4°C, stable for more than 6 months; Bos taurus [Nishikawa 1982]

Crystal structure:
- catalytically active native MimiCE-(1-237) protein by vapor diffusion against a precipitant solution containing PEG4000 plus citrate and acetate buffers, X-ray diffraction structure determination and analysis at 1.65-2.9 A resolution; Acanthamoeba polyphaga Mimivirus [Benarroch 2008]
- crystals of RNA guanylyltransferase, i.e. capping enzyme, complexed with a mRNA cap analogue G(5')ppp(5')G, enzyme solution: 15 mg/ml, 1.3 mM GpppG, 50 mM Tris, pH 7.5, 0.4 M NaCl, 2 mM EDTA, 4 mM DTT, mixed with equal volume of equilibration solution: potassium phosphate 50 mM, pH 6.5, 5-10% PEG 8000, 2 mM ZnCl2, 24 h, X-ray structure determination and analysis; Paramecium bursaria Chlorella virus 1 [Hakansson 1998]
- empirical and thermodynamic integration pKa estimates, along with conventional molecular dynamics simulations based on PDB entries 1ckm and 1ckn. Magnesium binding likely activates the lysine nucleophile by increasing its acidity and by biasing the deprotonated nucleophile into conformations conducive to intermediate formation; Paramecium bursaria Chlorella virus 1 [Swift 2012]
- enzyme in complex with either NAD or NMN, hanging drop vapor diffusion method, using either 0.2 M sodium nitrate, 20% PEG-3350 or 1 M LiCl2, 0.1 M HEPES, pH 7.0, and 10% PEG-6000; Escherichia coli [Hoefer 2016]
- GTase in complex with C-terminal domain repeats of RNA polymerase Pol2 reveals a unique docking site on the nucleotidyl transferase domain for an 8-amino-acid Pol2 C-terminal domain segment, S5PPSYSPTS5P, bracketed by two Ser5-PO4 marks. At least one of the two Ser5-PO4-binding sites is required for cell viability and each site is important for cell growth at 37°C. GTase binds the Spt5 C-terminal domain at a separate docking site in the OB-fold domain that captures the Trp4 residue of the Spt5 nonapeptide repeat T1PAW4NSGSK; Schizosaccharomyces pombe [Doamekpor 2014]
- structure of residues 229-567, comprising the minimum enzymatically active human guanylyltransferase domain, to 3.0 A; Homo sapiens [Chu 2011]
- structures of the complete heterodimer formed by polypeptides D1 and D12. The D1 subunit comprises an N-terminal RNA triphosphatase (TPase)-guanylyltransferase (GTase) module and a C-terminal guanine-N7-methyltransferase (MTase) module. The D12 subunit binds and allosterically stimulates the MTase module. An extensive TPase-GTase interface clamps the GTase nucleotidyltransferase and oligosaccharide-binding fold domains in a closed conformation around GTP; Vaccinia virus [Kyrieleis 2014]

Cloning:
- DNA and amino acid sequence determination and analysis; Homo sapiens [Yue 1997]
- DNA and amino acid sequence determination and analysis, expression of truncation mutant in Escherichia coli BL21(DE3) and wild-type and mutant K294A enzyme in Saccharomyces haploid deficient mutant strain, functional complementation of the latter by wild-type enzyme; Mus musculus [Yue 1997]
- expession in Escherichia coli; Vaccinia virus [Myette J.R.; Niles E.G. 1996]
- expressed in Escherichia coli BL21(ROS2) cells; Trypanosoma brucei [Takagi 2007]
- expressed in Escherichia coli DE3 cells; Homo sapiens [Mullen 2017]
- expressed in Escherichia coli One Shot BL21 Star (DE3) cells; Escherichia coli [Hoefer 2016]
- expressed in Sf21 insect cells; Lyssavirus rabies [Ogino 2016]
- expression in Escherichia coli; Vaccinia virus, Homo sapiens, Chikungunya virus [Shuman 1990b, Picard-Jean 2013, Bullard-Feibelman 2016]
- expression in HeLa cells via vaccinia virus strain WR into whose thymidine kinase gene the reovirus lambda2 genome segment has been inserted, possesses neither nucleoside nor RNA 5'-triphosphatase activity nor methyltransferase activity; Mammalian orthoreovirus 3 [Mao 1991]
- expression in Saccharomyces cerevisiae; bamboo mosaic virus [Lin 2012, Hu 2011]
- expression in Spodoptera frugiperda cells via infection with baculovirus; bluetongue virus serotype 10 [Martinez-Costas 1998]
- expression of His-tagged full length enzyme, residues 211-597, comprising the catalytical domain, and residues 1-210 in Escherichia coli BL21(DE3); Mus musculus [Ho 1998a]
- expression of viral D1 and D12 orfs encoded subunits in Escherichia coli BL21(DE3); Vaccinia virus [Shuman 1990a]
- expression of wild-type and mutant K177A in Bacillus megaterium as His-tagged proteins; Kluyveromyces lactis [Tiggemann 2001]
- expression of wild-type from plasmid in deficient mutant ceg1-25; Saccharomyces cerevisiae [Ho 1998b]
- expression of wild-type full length enzyme and catalytic domain in deficient Saccharomyces cerevisiae strain YBS2 as His-tagged protein, functional complementation by both of them; Mus musculus [Ho 1998a]
- gene A103R, expression of His6-tagged A103R protein in Escherichia coli strain BL21(DE3); Paramecium bursaria Chlorella virus 1 [Souliere 2008]
- gene CEG1 from genomic library, expression of catalytically active alpha-subunit in Escherichia coli, chromosome mapping; Saccharomyces cerevisiae [Shibagaki 1992]
- gene CEG1, guanylylpeptide, DNA and amino acid sequence determination; Saccharomyces cerevisiae [Fresco 1994]
- gene L2, expression of wild-type and mutant K226A protein lambda2 in Trichoplusia ni or Spodoptera frugiperda SF21 cells via baculovirus infection; Mammalian orthoreovirus 3 [Luongo 2000]
- in vitro translation of wild-type and mutant enzyme; Mus musculus [Yue 1997]
- mRNA capping enzyme, DNA sequence determination and analysis; Mus musculus [Ho 1998a]
- mutant lacking the C-terminal domain, consisting of the D1R domain, residues 1-545, expression in Escherichia coli BL21(DE3)pLysS; Vaccinia virus [Myette 1996]
- overexpression of LEF-4 subunit in Spodoptera frugiperda cells by recombinant virus infection under control of polyhedrin promotor; Autographa californica nucleopolyhedrovirus [Guarino 1998]
- RNA genome sequence determination and analysis, expression of lambdaC in Spodoptera frugiperda cells via baculovirus infection; Avian orthoreovirus [Hsiao 2002]

References:
[Myette J.R.; Niles E.G. 1996] Myette J.R.; Niles E.G. Characterization of the vaccinia virus RNA 5¦-triphosphatase and nucleoside triphosphate phosphohydrolase activities (1996), J. Biol. Chem., 271, 11945-11952.
[Martin 1975a] Martin, S.A.; Paoletti, E.; Moss, B. Purification of mRNA guanylyltransferase and mRNA (guanine-7-) methyltransferase from vaccinia virions (1975), J. Biol. Chem., 250, 9322-9329.
[Martin 1975b] Martin, S.A.; Moss, B. Modification of RNA by mRNA guanylyltransferase and mRNA (guanine-7-)methyltransferase from vaccinia virions (1975), J. Biol. Chem., 250, 9330-9335.
[Ensinger 1975] Ensinger, M.J.; Martin, S.A.; Paoletti, E.; Moss, B. Modification of the 5-terminus of mRNA by soluble guanylyl and methyl transferases from vaccinia virus (1975), Proc. Natl. Acad. Sci. USA, 72, 2525-2529.
[Martin 1976] Martin, S.A.; Moss, B. mRNA guanylyltransferase and mRNA (guanine-7-)-methyltransferase from vaccinia virions. Donor and acceptor substrate specificites (1976), J. Biol. Chem., 251, 7313-7321.
[Monroy 1978a] Monroy, G.; Spencer, E.; Hurwitz, J. Purification of mRNA guanylyltransferase from vaccinia virions (1978), J. Biol. Chem., 253, 4481-4489.
[Itho 1987] Itho, N.; Yamada, H.; Kaziro, Y.; Mizumoto, K. Messenger RNA guanylyltransferase from Saccharomyces cerevisiae. Large scale purification, subunit functions, and subcellular localization (1987), J. Biol. Chem., 262, 1989-1995.
[Groner 1978] Groner, Y.; Aviv, H. Methylation and capping of RNA polymerase II primary transcripts by HeLa nuclear homogenates (1978), Biochemistry, 17, 977-982.
[Shibagaki 1992] Shibagaki, Y.; Gilboa, E.; Itho, N.; Yamada, H.; Nagata, S.; Mizumoto, K. mRNA capping enzyme. Isolation and characterization of the gene encoding mRNA guanylytransferase subunit from Saccharomyces cerevisiae (1992), J. Biol. Chem., 267, 9521-9528.
[Shuman 1982] Shuman, S.; Hurwitz, J. Capping enzyme (1982), The Enzymes, 3rd. Ed. (Boyer, P. D. , ed. ), 15, 245-265.
[Shuman 1990a] Shuman, S. Catalytic activity of vaccinia mRNA capping enzyme subunits coexpressed in Escherichia coli (1990), J. Biol. Chem., 265, 11960-11966.
[Shuman 1990b] Shuman, S.; Morham, S.G. Domain structure of vaccinia virus mRNA capping enzyme. Activity of the Mr 95,000 subunit expressed in Escherichia coli (1990), J. Biol. Chem., 265, 11967-11972.
[Itoh 1984a] Itoh, N.; Mizumoto, K.; Kaziro, Y. Messenger RNA guanylyltransferase from Saccharomyces cerevisiae. I. Purification and subunit structure (1984), J. Biol. Chem., 259, 13923-13929.
[Itoh 1984b] Itoh, N.; Mizumoto, K.; Kaziro, Y. Messenger RNA guanlyltransferase from Saccharomyces cerevisiae. II. Catalytic properties (1984), J. Biol. Chem., 259, 13930-13936.
[Wang 1984] Wang, D.; Shatkin, A.J. Synthesis of Gp4N and Gp3N compounds by guanylyltransferase purified from yeast (1984), Nucleic Acids Res., 12, 2303-2315.
[Itoh 1983] Itoh, N.; Mizumoto, K.; Kaziro, Y. Partial purification and characterization of mRNA guanylyltransferase from Saccharomyces cerevisiae (1983), FEBS Lett., 155, 161-166.
[Nishikawa 1982] Nishikawa, Y.; Chambon, P. Purification of mRNA guanylyltransferase from calf thymus (1982), EMBO J., 1, 485-492.
[Keith 1982] Keith, J.M.; Venkatesan, S.; Gershowitz, A.; Moss, B. Purification and characterization of the messenger ribonucleic acid capping enzyme GTP:RNA guanylyltransferase from wheat germ (1982), Biochemistry, 21, 327-333.
[Venkatesan 1980] Venkatesan, S.; Gershowitz, A.; Moss, B. Purification and characterization of mRNA guanylyltransferase from HeLa cell nuclei (1980), J. Biol. Chem., 255, 2829-2834.
[Vankatesan 1990] Vankatesan, S.; Moss, B. Donor and acceptor specificities of HeLa cell mRNA guanylyltransferase (1990), J. Biol. Chem., 255, 2835-2842.
[Mao 1991] Mao, Z.; Joklik, W.K. Isolation and enzymatic characterization of protein lambda 2, the reovirus guanylyltransferase (1991), Virology, 185, 377-386.
[Monroy 1978b] Monroy, G.; Spencer, E.; Hurwitz, J. Characteristics of reactions catalyzed by purified guanylyltransferase from vaccinia virus (1978), J. Biol. Chem., 253, 4490-4498.
[Fresco 1994] Fresco, L.D.; Buratowski, S. Active site of the mRNA-capping enzyme guanylyltransferase from Saccharomyces cerevisiae: similarity to the nucleotidyl attachment motif of DNA and RNA ligases (1994), Proc. Natl. Acad. Sci. USA, 91, 6624-6628.
[Myette 1996] Myette, J.R.; Niles, E.g. Domain structure of the vaccinia virus mRNA capping enzyme. Expression in Escherichia coli of a subdomain possessing the RNA 5'-triphosphatase and guanylyltransferase activities and a kinetic comparison to the full-size enzyme (1996), J. Biol. Chem., 271, 11936-11944.
[Yue 1997] Yue, Z.; Maldonado, E.; Pillutla, R.; Cho, H.; Reinberg, D.; Shatkin, A.J. Mammalian capping enzyme complements mutant Saccharomyces cerevisiae lacking mRNA guanylyltransferase and selectively binds the elongating form of RNA polymerase II (1997), Proc. Natl. Acad. Sci. USA, 94, 12898-12903.
[Yamada-Okabe 1998] Yamada-Okabe, T.; Mio, T.; Matsui, M.; Kashima, Y.; Arisawa, M.; Yamada-Okabe, H. Isolation and characterization of the Candida albicans gene for mRNA 5'-triphosphatase: association of mRNA 5'-triphosphatase and mRNA 5'-guanylyltransferase activities is essential for the function of mRNA 5'-capping enzyme in vivo (1998), FEBS Lett., 435, 49-54.
[Ho 1998a] Ho, C.K.; Sriskanda, V.; McCracken, S.; Bentley, D.; Schwer, B.; Shuman, S. The guanylyltransferase domain of mammalian mRNA capping enzyme binds to the phosphorylated carboxyl-terminal domain of RNA polymerase II (1998), J. Biol. Chem., 273, 9577-9585.
[Hakansson 1998] Hakansson, K.; Wigley, D.B. Structure of a complex between a cap analog and mRNA guanylyl transferase demonstrates the structural chemistry of RNA capping (1998), Proc. Natl. Acad. Sci. USA, 95, 1505-1510.
[Ho 1998b] Ho, C.K.; Schwer, B.; Shuman, S. Genetic, physical, and functional interactions between the triphosphatase and guanylyltransferase components of the yeast mRNA capping apparatus (1998), Mol. Cell. Biol., 18, 5189-5198.
[Martinez-Costas 1998] Martinez-Costas, J.; Sutton, G.; Ramadevi, N.; Roy, P. Guanylyltransferase and RNA 5'-triphosphatase activities of the purified expressed VP4 protein of bluetongue virus (1998), J. Mol. Biol., 280, 859-866.
[Guarino 1998] Guarino, L.A.; Jin, J.; Dong, W. Guanylyltransferase activity of the LEF-4 subunit of baculovirus RNA polymerase (1998), J. Virol., 72, 10003-10010.
[Luongo 2000] Luongo, C.L.; Reinisch, K.M.; Harrison, S.C.; Nibert, M.L. Identification of the guanylyltransferase region and active site in reovirus mRNA capping protein l2 (2000), J. Biol. Chem., 275, 2804-2810.
[Tiggemann 2001] Tiggemann, M.; Jeske, S.; Larsen, M.; Meinhardt, F. Kluyveromyces lactis cytoplasmic plasmid pGKL2: heterologous expression of Orf3p and proof of guanylyltransferase and mRNA-triphosphatase activities (2001), Yeast, 18, 815-825.
[Hsiao 2002] Hsiao, J.; Martinez-Costas, J.; Benavente, J.; Vakharia, V.N. Cloning, Expression, and Characterization of Avian Reovirus Guanylyltransferase (2002), Virology, 296, 288-299.
[Hausmann 2005] Hausmann, S.; Altura, M.A.; Witmer, M.; Singer, S.M.; Elmendorf, H.G.; Shuman, S. Yeast-like mRNA capping apparatus in Giardia lamblia (2005), J. Biol. Chem., 280, 12077-12086.
[Takagi 2007] Takagi, Y.; Sindkar, S.; Ekonomidis, D.; Hall, M.P.; Ho, C.K. Trypanosoma brucei encodes a bifunctional capping enzyme essential for cap 4 formation on the spliced leader RNA (2007), J. Biol. Chem., 282, 15995-16005.
[Souliere 2008] Souliere, M.F.; Perreault, J.P.; Bisaillon, M. Kinetic and thermodynamic characterization of the RNA guanylyltransferase reaction (2008), Biochemistry, 47, 3863-3874.
[Benarroch 2008] Benarroch, D.; Smith, P.; Shuman, S. Characterization of a trifunctional mimivirus mRNA capping enzyme and crystal structure of the RNA triphosphatase domain (2008), Structure, 16, 501-512.
[Swift 2012] Swift, R.V.; Ong, C.D.; Amaro, R.E. Magnesium-induced nucleophile activation in the guanylyltransferase mRNA capping enzyme (2012), Biochemistry, 51, 10236-10243.
[Lin 2012] Lin, H.Y.; Yu, C.Y.; Hsu, Y.H.; Meng, M. Functional analysis of the conserved histidine residue of Bamboo mosaic virus capping enzyme in the activity for the formation of the covalent enzyme-m7GMP intermediate (2012), FEBS Lett., 586, 2326-2331.
[Picard-Jean 2013] Picard-Jean, F.; Bougie, I.; Shuto, S.; Bisaillon, M. The immunosuppressive agent mizoribine monophosphate is an inhibitor of the human RNA capping enzyme (2013), PLoS ONE, 8, e54621.
[Chu 2011] Chu, C.; Das, K.; Tyminski, J.R.; Bauman, J.D.; Guan, R.; Qiu, W.; Montelione, G.T.; Arnold, E.; Shatkin, A.J. Structure of the guanylyltransferase domain of human mRNA capping enzyme (2011), Proc. Natl. Acad. Sci. USA, 108, 10104-10108.
[Hu 2011] Hu, R.; Lin, M.; Hsu, Y.; Meng, M. Mutational effects of the consensus aromatic residues in the mRNA capping domain of Bamboo mosaic virus on GTP methylation and virus accumulation (2011), Virology, 411, 15-24.
[Doamekpor 2014] Doamekpor, S.K.; Sanchez, A.M.; Schwer, B.; Shuman, S.; Lima, C.D. How an mRNA capping enzyme reads distinct RNA polymerase II and Spt5 CTD phosphorylation codes (2014), Genes Dev., 28, 1323-1336.
[Bullard-Feibelman 2016] Bullard-Feibelman, K.M.; Fuller, B.P.; Geiss, B.J. A sensitive and robust high-throughput screening assay for inhibitors of the Chikungunya virus nsP1 capping enzyme (2016), PLoS ONE, 11, e0158923.
[Takizawa 2013] Takizawa, N.; Fujiwara, T.; Yamasaki, M.; Saito, A.; Fukao, A.; Nomoto, A.; Mizumoto, K. The essential role for the RNA triphosphatase Cet1p in nuclear import of the mRNA capping enzyme Cet1p-Ceg1p complex of Saccharomyces cerevisiae (2013), PLoS ONE, 8, e78000.
[Bharati 2016] Bharati, A.P.; Singh, N.; Kumar, V.; Kashif, M.; Singh, A.K.; Singh, P.; Singh, S.K.; Siddiqi, M.I.; Tripathi, T.; Akhtar, M.S. The mRNA capping enzyme of Saccharomyces cerevisiae has dual specificity to interact with CTD of RNA Polymerase II (2016), Sci. Rep., 6, 31294.
[Kyrieleis 2014] Kyrieleis, O.J.; Chang, J.; de la Pena, M.; Shuman, S.; Cusack, S. Crystal structure of vaccinia virus mRNA capping enzyme provides insights into the mechanism and evolution of the capping apparatus (2014), Structure, 22, 452-465.
[Tate 2016] Tate, J.; Boldt, R.L.; McFadden, B.D.; DCosta, S.M.; Lewandowski, N.M.; Shatzer, A.N.; Gollnick, P.; Condit, R.C. Biochemical analysis of the multifunctional vaccinia mRNA capping enzyme encoded by a temperature sensitive virus mutant (2016), Virology, 487, 27-40.
[Hoefer 2016] Hoefer, K.; Li, S.; Abele, F.; Frindert, J.; Schlotthauer, J.; Grawenhoff, J.; Du, J.; Patel, D.; Jaeschke, A. Structure and function of the bacterial decapping enzyme NudC (2016), Nat. Chem. Biol., 12, 730-734 .
[Mullen 2017] Mullen, N.J.; Price, D.H. Hydrogen peroxide yields mechanistic insights into human mRNA capping enzyme function (2017), PLoS ONE, 12, e0186423 .
[Chen 2017] Chen, P.; Zhou, Z.; Yao, X.; Pang, S.; Liu, M.; Jiang, W.; Jiang, J.; Zhang, Q. Capping enzyme mRNA-cap/RNGTT regulates hedgehog pathway activity by antagonizing protein kinase A (2017), Sci. Rep., 7, 2891 .
[Ogino 2016] Ogino, M.; Ito, N.; Sugiyama, M.; Ogino, T. The rabies virus L protein catalyzes mRNA capping with GDP polyribonucleotidyltransferase activity (2016), Viruses, 8, 144 .